Organism: Homo sapiens
Source: CollecTRI2
Regulator class: DNA-binding transcription factor
Content: signed links from curated resources and from text mining of abstracts (ExTRI2); counts in brackets are statements of an increase or a decrease

Activated targets (16):
- ARHGAP36 (Rho GTPase activating protein 36): ExTRI2; PMID 31305241
- CGA (glycoprotein hormones, alpha polypeptide): ExTRI2, SIGNOR, NTNU Curated (3 up, 0 down); PMID 10931853, 19444006, 15607524, 9401535
- DIAPH2 (diaphanous related formin 2): ExTRI2; PMID 30626726
- FGFR1 (fibroblast growth factor receptor 1): ExTRI2; PMID 16772167
- FOXL2 (forkhead box L2): ExTRI2; PMID 16840539
- FSHB (follicle stimulating hormone subunit beta): ExTRI2, TRRUST, SIGNOR, DoRothEA_A (8 up, 0 down); PMID 23766128, 15271874, 32096339
- GH1 (growth hormone 1): ExTRI2; PMID 23288907
- GNRHR (gonadotropin releasing hormone receptor): ExTRI2, TFactS, DoRothEA_A (5 up, 0 down); PMID 16613990, 15705775, 16943581, 23211524, 18425848
- HESX1 (HESX homeobox 1): ExTRI2, Pavlidis2021; PMID 16527264
- NR3C1 (nuclear receptor subfamily 3 group C member 1): ExTRI2; PMID 15211577
- POMC (proopiomelanocortin): ExTRI2; PMID 23288907
- PRL (prolactin): ExTRI2, TFactS, DoRothEA_A (6 up, 0 down); PMID 10195693, 9714537, 23288907
- PTGDR (prostaglandin D2 receptor): ExTRI2; PMID 30626726
- SLIT2 (slit guidance ligand 2): ExTRI2; PMID 27819291
- TSHB (thyroid stimulating hormone subunit beta): ExTRI2, TFactS, DoRothEA_A; PMID 23288907
- VSX2 (visual system homeobox 2): GOA; PMID 18539116

Repressed targets (3):
- CDKN1A (cyclin dependent kinase inhibitor 1A): ExTRI2; PMID 25668206
- ISL1 (ISL LIM homeobox 1): ExTRI2 (1 up, 1 down); PMID 26447474, 18037398, 18583962
- SF1 (splicing factor 1): ExTRI2; PMID 18037398

Targets with no sign in the literature, given a positive sign by the database's default rules (5):
- CHGA (chromogranin A): ExTRI2; PMID 19444006
- LHX4 (LIM homeobox 4): ExTRI2; PMID 18425848
- NFIA (nuclear factor I A): ExTRI2; PMID 28892058
- TSC22D4 (TSC22 domain family member 4): ExTRI2; PMID 11707329
- INSR (insulin receptor): ExTRI2; PMID 8663233

Regulator: LHX3 (LIM homeobox 3)
